Pathway figure: Novel components of the JAK2-STAT5 signaling pathway
Paper: Regulation of the JAK2-STAT5 Pathway by Signaling Molecules in the Mammary Gland. Min Tian, et al. Front Cell Dev Biol. 2020;8:604896. PMC7705115, FIGURE 1
Possible Homo sapiens genes, matched automatically to the figure's text: CUZD1, SOCS2, JAK2

Caption: Novel components of the JAK2-STAT5 signaling pathway. CPAP, centrosomal P4.1-associated protein; CypA, cyclophilin A; CUZD1, zona pellucida-like domain-containing protein 1; JAK2, Janus kinase 2; NcoA, nuclear receptor co-activator; PIKE-A, PI 3-kinase enhancer A; PlrR, prolactin receptor; STAT5, signal transducers and activators of transcription 5.
